A compound

Reactions
- 3beta-Hydroxy-4alpha-methylsteroid-4beta-carboxylate + NAD+ <=> this compound + NADH + CO2 + H+ (R12361, EC 1.1.1.417)
- 3beta-Hydroxy-4alpha-methylsteroid-4beta-carboxylate + NADP+ <=> this compound + NADPH + CO2 + H+ (R12362, EC 1.1.1.417)

The compound described above: 4alpha-Methyl-3-oxosteroid
KEGG compound C22107
